Participants:
- an N(4)-{beta-D-GlcNAc-(1->2)-alpha-D-Man-(1->3)-[beta-D-Gal-(1->4)-beta-D-GlcNAc-(1->2)-alpha-D-Man-(1->6)]-beta-D-Man-(1->4)-beta-D-GlcNAc-(1->4)-[alpha-L-Fuc-(1->6)]-beta-D-GlcNAc}-L-asparaginyl-[protein]: GENERIC:20254; reactive part an N(4)-{beta-D-GlcNAc-(1->2)-alpha-D-Man-(1->3)-[beta-D-Gal-(1->4)-beta-D-GlcNAc-(1->2)-alpha-D-Man-(1->6)]-beta-D-Man-(1->4)-beta-D-GlcNAc-(1->4)-[alpha-L-Fuc-(1->6)]-beta-D-GlcNAc}-L-Asn residue (CHEBI:233511)
- CMP-N-acetyl-beta-neuraminate [CMP-N-acetyl-β-neuraminate(2−)]: CHEBI:57812; formula C20H29N4O16P, charge -2; SMILES CC(=O)N[C@H]1[C@H]([C@H](O)[C@H](O)CO)O[C@](OP(=O)([O-])OC[C@H]2O[C@@H](n3ccc(N)nc3=O)[C@H](O)[C@@H]2O)(C(=O)[O-])C[C@@H]1O
- an N(4)-{beta-D-GlcNAc-(1->2)-alpha-D-Man-(1->3)-[alpha-Neu5Ac-(2->6)-beta-D-Gal-(1->4)-beta-D-GlcNAc-(1->2)-alpha-D-Man-(1->6)]-beta-D-Man-(1->4)-beta-D-GlcNAc-(1->4)-[alpha-L-Fuc-(1->6)]-beta-D-GlcNAc}-L-asparaginyl-[protein]: GENERIC:20547; reactive part an N(4)-{beta-D-GlcNAc-(1->2)-alpha-D-Man-(1->3)-[alpha-Neu5Ac-(2->6)-beta-D-Gal-(1->4)-beta-D-GlcNAc-(1->2)-alpha-D-Man-(1->6)]-beta-D-Man-(1->4)-beta-D-GlcNAc-(1->4)-[alpha-L-Fuc-(1->6)]-beta-D-GlcNAc}-L-Asn residue (CHEBI:234307)
- CMP [cytidine 5'-monophosphate(2−)]: CHEBI:60377; formula C9H12N3O8P, charge -2; SMILES Nc1ccn([C@@H]2O[C@H](COP(=O)([O-])[O-])[C@@H](O)[C@H]2O)c(=O)n1
- H(+) [hydron]: CHEBI:15378; formula H, charge 1; SMILES [H+]
Reaction SMILES (left to right): *N[C@@H](CC(=O)N[C@@H]1O[C@H](CO[C@]2([H])O[C@@H](C)[C@@H](O)[C@@H](O)[C@@H]2O)[C@@H](O[C@@H]2O[C@H](CO)[C@@H](O[C@@H]3O[C@H](CO[C@H]4O[C@H](CO)[C@@H](O)[C@H](O)[C@@H]4O[C@@H]4O[C@H](CO)[C@@H](O[C@@H]5O[C@H](CO)[C@H](O)[C@H](O)[C@H]5O)[C@H](O)[C@H]4NC(C)=O)[C@@H](O)[C@H](O[C@H]4O[C@H](CO)[C@@H](O)[C@H](O)[C@@H]4O[C@@H]4O[C@H](CO)[C@@H](O)[C@H](O)[C@H]4NC(C)=O)[C@@H]3O)[C@H](O)[C@H]2NC(C)=O)[C@H](O)[C@H]1NC(C)=O)C(*)=O.[H][C@@]1([C@H](O)[C@H](O)CO)O[C@](OP(=O)([O-])OC[C@H]2O[C@@H](N3C=CC(N)=NC3=O)[C@H](O)[C@@H]2O)(C(=O)[O-])C[C@H](O)[C@H]1NC(C)=O>>*N[C@@H](CC(=O)N[C@@H]1O[C@H](CO[C@]2([H])O[C@@H](C)[C@@H](O)[C@@H](O)[C@@H]2O)[C@@H](O[C@@H]2O[C@H](CO)[C@@H](O[C@@H]3O[C@H](CO[C@H]4O[C@H](CO)[C@@H](O)[C@H](O)[C@@H]4O[C@@H]4O[C@H](CO)[C@@H](O[C@@H]5O[C@H](CO[C@]6(C(=O)[O-])C[C@H](O)[C@@H](NC(C)=O)[C@]([H])([C@H](O)[C@H](O)CO)O6)[C@H](O)[C@H](O)[C@H]5O)[C@H](O)[C@H]4NC(C)=O)[C@@H](O)[C@H](O[C@H]4O[C@H](CO)[C@@H](O)[C@H](O)[C@@H]4O[C@@H]4O[C@H](CO)[C@@H](O)[C@H](O)[C@H]4NC(C)=O)[C@@H]3O)[C@H](O)[C@H]2NC(C)=O)[C@H](O)[C@H]1NC(C)=O)C(*)=O.NC1=NC(=O)N([C@@H]2O[C@H](COP(=O)([O-])[O-])[C@@H](O)[C@H]2O)C=C1.[H+]
Status: approved, chemically balanced.

Enzymes curated in Swiss-Prot (3 proteins, 3 organisms):
- Homo sapiens (Human): ST6GAL1, Beta-galactoside alpha-2,6-sialyltransferase 1 (P15907; physiological direction left-to-right; experimental; PMID:37632720)
- Mus musculus (Mouse): St6gal1, Beta-galactoside alpha-2,6-sialyltransferase 1 (Q64685; physiological direction left-to-right; by similarity)
- Rattus norvegicus (Rat): St6gal1, Beta-galactoside alpha-2,6-sialyltransferase 1 (P13721; physiological direction left-to-right; by similarity)

Literature: PMID:37632720

These participants make up RHEA:85275: an N(4)-{beta-D-GlcNAc-(1->2)-alpha-D-Man-(1->3)-[beta-D-Gal-(1->4)-beta-D-GlcNAc-(1->2)-alpha-D-Man-(1->6)]-beta-D-Man-(1->4)-beta-D-GlcNAc-(1->4)-[alpha-L-Fuc-(1->6)]-beta-D-GlcNAc}-L-asparaginyl-[protein] + CMP-N-acetyl-beta-neuraminate = an N(4)-{beta-D-GlcNAc-(1->2)-alpha-D-Man-(1->3)-[alpha-Neu5Ac-(2->6)-beta-D-Gal-(1->4)-beta-D-GlcNAc-(1->2)-alpha-D-Man-(1->6)]-beta-D-Man-(1->4)-beta-D-GlcNAc-(1->4)-[alpha-L-Fuc-(1->6)]-beta-D-GlcNAc}-L-asparaginyl-[protein] + CMP + H(+)
